Relations of Homo sapiens dopaminechrome (enol form) in Recon X, through Pathway Commons
The pairs below are inferred automatically from reactions and complexes. Any citations are for those, not for the pair itself.

dopaminechrome (enol form) is produced from Aminochrome o-semiquinone; leukoaminochrome [PMID 9164836].
dopaminechrome (enol form) is used to produce Aminochrome o-semiquinone; leukoaminochrome [PMID 9164836].
dopaminechrome (enol form) reacts with glutathionate(1-) [PMID 1885604, 2034681, 2345169, 7587384, 7789971, 8276420 and 14 more].